OR1J2 (Homo sapiens): relations recorded in Comparative Toxicogenomics Database
Gene-to-gene relations here were derived automatically, often by joining two papers through a shared chemical. They need not mean that one gene acts on the other.

OR1J2 is affected by CGP 52608 [PMID 28238834]; benzo[a]pyrene [PMID 27901495]; crocidolite asbestos [PMID 17331233].
OR1J2 is in a complex with RORA.